Pathway: lipoprotein biosynthesis (signal peptide cleavage)
Organism: Desulfitobacterium hafniense (strain DSM 10664 / DCB-2)

Class: Protein modification

Member: Lipoprotein signal peptidase, gene lspA (Dhaf_4023), UniProt B8FT17, EC 3.4.23.36
  Release of signal peptides from bacterial membrane prolipoproteins. Hydrolyzes -Xaa-Yaa-Zaa-|-(S,diacylglyceryl)Cys-, in which Xaa is hydrophobic (preferably Leu), and Yaa (Ala or Ser) and Zaa (Gly or Ala) have small, neutral side chains.
  Location: Cell membrane; Multi-pass membrane protein
  Function: This protein specifically catalyzes the removal of signal peptides from prolipoproteins.
  Evidence for the pathway: by sequence model
